Metabolic engineering of Ashbya gossypii for limonene production from xylose
Metabolic engineering of Ashbya gossypii for limonene production from xylose. Gloria Muñoz-Fernández, et al. Biotechnol Biofuels Bioprod. 2022;15:79. PMC9284773, F1

Biosynthesis of terpenes. A Schematic pathway for glucose and xylose utilization for the biosynthesis of lipids and terpenes. XR-XDH-XK pathway comprises xylose reductase, xylitol dehydrogenase and xylulose kinase; PKT pathway includes X5P phosphoketolase and phosphotransacetylase. ACS, acetyl-CoA synthetase; ACL, ATP-citrate lyase. Multi-step pathways are indicated using dashed lines B Schematic mevalonate (MVA) pathway. The genes controlling the pathway are in bold

Text mining of the figure suggests these Homo sapiens genes: IDI1
